A biochemical reaction

Equation
(6E)-8-Methylnon-6-enoyl-CoA + Vanillylamine <=> Capsaicin + CoA

Compounds
- CoA (C00010, C21H36N7O16P3S)
- Capsaicin (C06866, C18H27NO3)
- Vanillylamine (C16666, C8H11NO2)
- (6E)-8-Methylnon-6-enoyl-CoA (C22289, C31H52N7O17P3S)

Substrate-product pairs
- Capsaicin / Vanillylamine (RC00096)

Pathways
- Biosynthesis of various alkaloids (map00996)
- Metabolic pathways (map01100)
- Biosynthesis of secondary metabolites (map01110)

The reaction described above: (6E)-8-methylnon-6-enoyl-CoA:vanillylamine 8-methylnon-6-enoyltranferase
KEGG reaction R12626

Enzymes
- capsaicin synthase (EC 2.3.2.35)

Orthologs
- capsaicin synthase (CS, K24277)
